# Inner root sheath cuticle of the hair follicle
Organism: Homo sapiens
Source: UniProt tissue, tissue

Members (2):
1. KRT25, KRT27